ethyl pyruvate
Mus musculus, Comparative Toxicogenomics Database, MeSH C046522

Interactions in context:
- ethyl pyruvate inhibits the reaction [Dust results in increased expression of AGER protein] (PMID 30859215)
- ethyl pyruvate inhibits the reaction [Acetaminophen results in increased secretion of HMGB1 protein] (PMID 21513726)
- ethyl pyruvate inhibits the reaction [Dust affects the localization of HMGB1 protein] (PMID 30859215)
- ethyl pyruvate inhibits the reaction [Dust results in increased expression of and results in increased secretion of IL6 protein] (PMID 30859215)
- ethyl pyruvate inhibits the reaction [Lipopolysaccharides results in increased phosphorylation of MAPK1 protein] (PMID 21316417)
- ethyl pyruvate inhibits the reaction [Lipopolysaccharides results in increased phosphorylation of MAPK3 protein] (PMID 21316417)
- ethyl pyruvate inhibits the reaction [Lipopolysaccharides results in increased expression of and results in increased secretion of MMP9 protein] (PMID 21316417)
- ethyl pyruvate inhibits the reaction [Lipopolysaccharides results in increased expression of MMP9 mRNA] (PMID 21316417)
- ethyl pyruvate inhibits the reaction [Phosgene results in increased expression of NOS2 protein] (PMID 21818760)
- ethyl pyruvate inhibits the reaction [Phosgene results in increased expression of PTGS2 protein] (PMID 21818760)
- ethyl pyruvate inhibits the reaction [Dust results in increased expression of and results in increased secretion of TNF protein] (PMID 30859215)
- ethyl pyruvate inhibits the reaction [Lipopolysaccharides results in increased expression of TNF protein] (PMID 21316417)

Effects on cell and tissue processes:
- ethyl pyruvate inhibits the reaction [Phosgene results in increased positive regulation of nitric oxide biosynthetic process], in RAW 264.7 Cells (PMID 21818760)
- ethyl pyruvate inhibits the reaction [Phosgene results in increased positive regulation of prostaglandin biosynthetic process], in RAW 264.7 Cells (PMID 21818760)
- ethyl pyruvate inhibits the reaction [[Phosgene results in increased positive regulation of prostaglandin biosynthetic process] which results in increased abundance of Dinoprostone], in RAW 264.7 Cells (PMID 21818760)
- ethyl pyruvate inhibits the reaction [[Dust results in increased positive regulation of reactive oxygen species biosynthetic process] which results in increased abundance of Reactive Oxygen Species], in Microglia, Cell Line (PMID 30859215)
